# CCND3-CRABP2-RARA complex

Organism: Homo sapiens
Source: CORUM
Cell line: COS-6 cells
Purification: two hybrid; coimmunoprecipitation
Reference: PMID 12482873

Cyclin D3 (CCND3) interactes with CRABPII in a ligand-independent manner and equally bound RARA, but not RXRA, and only in the presence of all-trans-retinoic acid (RA). Cyclin D3 positively modulates RA-mediated transcription through CRABPII.

Subunits (3):
- CCND3 (cyclin D3): G1/S-specific cyclin-D3
- CRABP2 (cellular retinoic acid binding protein 2): Cellular retinoic acid-binding protein 2
- RARA (retinoic acid receptor alpha): Retinoic acid receptor alpha

Synonyms: CCND3-CRABPII-RARA complex
Functions: nucleus; cell growth; cellular response to hormone stimulus; positive regulation of DNA-templated transcription
Drugs: Using co-immunoprecipitation and transcription experiments, it was shown that tretinoin (all-trans retinoic acid; atRA) activates formation and transcription activity of the CCND3-CRABP2-RARA complex (PMID: 12482873).
